Relations of Homo sapiens MGAT5B in Comparative Toxicogenomics Database, through Pathway Commons
Pathway Commons computed the links between genes from records about chemicals. Many just mean that two genes share a chemical or a treatment in the cited papers.

MGAT5B has its expression controlled by NOG [PMID 27188386]; TGFB1 [PMID 30165855].
MGAT5B is affected by 17beta-estradiol [PMID 30165855]; CGP 52608 [PMID 28238834]; N(alpha)-methyl-L-tryptophan [PMID 31054353]; acrylamide [PMID 32763439]; arsenite(3-) [PMID 23974009]; benzo[a]pyrene [PMID 27901495]; bisphenol A [PMID 27685785, 31601247]; butanal [PMID 26079696]; cyclosporin A [PMID 27989131]; diazinon [PMID 22964155]; dorsomorphin [PMID 27188386]; endosulfan [PMID 30090376]; methylarsonous acid [PMID 24625837]; phenylmercury acetate [PMID 27188386]; succimer [PMID 26378955]; valproic acid [PMID 23179753].
MGAT5B is in a complex with RORA.